Physiological functions of the P2X7 receptor in bone cells
The P2X7 Receptor: A Key Player in Immune-Mediated Bone Loss?. Torben Madsen Kvist, et al. ScientificWorldJournal. 2014;2014:954530. PMC3915485, F1

The physiological functions of the P2X7 receptor in bone cells. Numbers in brackets refer to published cellular functions associated with P2X7 receptor activation and/or expression. (1) Mechanostimulation induces ATP release. (2) Modulation of ATP release by the P2X7 receptor. ATP release from osteoblasts involves vesicular exocytosis. In osteoclasts, ATP release is associated with P2X7 activation, but the exact mechanism has not yet been determined. (3) Osteoblasts may be a source of local cytokine release possibly through the P2X7 inflammasome pathway. (4) ATP is released from osteoblasts upon mechanical and nucleotide stimulation and mediates paracrine signalling to neighboring cells via P2X7 receptor activation. (5) P2X7 receptor activation induces RANKL expression in osteoblasts and subsequently formation of osteoclasts from mononuclear precursors. (6) P2X7 receptors activation is coupled to intracellular signalling pathways in osteoblasts that induce cell growth and bone formation. (7) In osteoclasts, P2X7 receptor activation is linked to fusion of mononuclear osteoclast precursors and to apoptosis and cell survival hand to activation of osteoclastic bone resorption.

Automatic matches of the figure's words to Homo sapiens gene names (unchecked): PIK3CA, PIK3R3, PIK3CD, PIK3CG, PIK3R5, PIK3R4, MAPK1, FOS, NLRP3, TNFSF11, PIK3R6, MAPK3, PIK3CB, TNFRSF11A
